A compound

Properties:
  Formula: C10H18O2
  Exact mass: 170.1307
  Mol weight: 170.25

Reactions:
  Limonene-1,2-epoxide + H2O <=> this compound (R05784, EC 3.3.2.8)
  this compound + NAD+ <=> (1S,4R)-1-Hydroxy-2-oxolimonene + NADH + H+ (R06399, EC 1.1.1.297)

Pathways:
  Limonene and pinene degradation (map00903)
  Microbial metabolism in diverse environments (map01120)

Classification:
  Lipids > PR  Prenol lipids > PR01 Isoprenoids > PR0102 C10 isoprenoids (monoterpenes) > PR010209 Menthane monoterpenoids

Name of this compound: Limonene-1,2-diol
KEGG compound C07276
Also called: (1S,2S,4R)-Limonene-1,2-diol; (1S,2S,4R)-Menth-8-ene-1,2-diol

Cross-references:
  PubChem: 9485
  ChEBI: 17219 18515
  LIPIDMAPS: LMPR0102090016
  KNApSAcK: C00041256
  NIKKAJI: J490.629B
